ENPEP: pathway-derived functional interactions
Reactome functional interaction network. Organism: Homo sapiens.

- ENPEP acts on [catalysis] AGT.